Pathway figure: Metabolic Activation of a Representative C2-Alkylated Polycyclic Aromatic Hydrocarbon 6-Ethylchrysene Associated with the Deepwater Horizon Oil Spill in Human Hepatoma (HepG2) Cells
Paper: Potential Metabolic Activation of a Representative C2-Alkylated Polycyclic Aromatic Hydrocarbon 6-Ethylchrysene Associated with the Deepwater Horizon Oil Spill in Human Hepatoma (HepG2) Cells. Meng Huang, et al. Chem Res Toxicol. 2016 Jun 20;29(6):991-1002. PMC4916485, S2
Text mining of the figure suggests these Homo sapiens genes: GSTO2, GSTA5, GSTM5, GSTT2B, GSTA4, GSTA2, GSTA3, COMT, GSTO1, GSTA1, GSTK1, CNR1, GSTM2, GSTP1, BRD2, GSTM1, GSTM4, GGT1, GSTZ1, GSTM3, GSTT2

Caption: The number of each metabolite corresponds to the metabolites labeled in the UV and fluorescence chromatograms in .
